Organism: Homo sapiens
Location: Nucleus; Nucleus; nucleoplasm
General function: Involved in sequence-specific DNA binding transcription factor activity
Specific function: Isoform 4/ATF-A0 acts as a dominant repressor of the E- selectin/NF-ELAM1/delta-A promoter
Domains: bZIP_1 (PF00170)

Associated metabolites
Cyclic AMP

Gene Ontology
Component: intracellular; cell part
Function: sequence-specific dna binding transcription factor activity; sequence-specific dna binding; protein dimerization activity; dna binding; nucleic acid binding; ion binding; cation binding; metal ion binding; binding; transition metal ion binding; zinc ion binding; protein binding
Process: biological regulation; regulation of transcription, dna-dependent; regulation of biological process; regulation of metabolic process; regulation of macromolecule metabolic process; regulation of gene expression; regulation of transcription

References
PMID 14702039, PMID 18669648, PMID 19690332, PMID 17081983, PMID 19413330, PMID 18220336, PMID 10376527, PMID 1694576, PMID 8288576, PMID 1827203, PMID 8417352, PMID 8290251, PMID 15735663, PMID 17264123, PMID 18950637

Protein: Cyclic AMP-dependent transcription factor ATF-7 (gene ATF7, UniProt P17544, HMDBP08116, locus 12q13); also called Activating transcription factor 7, Transcription factor ATF-A, cAMP-dependent transcription factor ATF-7